Parathion
Magallana gigas, Comparative Toxicogenomics Database, MeSH D010278

Parathion results in decreased activity of protein:
- ACHE (PMID 15683842)
